Pathway: AMP biosynthesis via de novo pathway
Organism: Psychrobacter cryohalolentis (strain ATCC BAA-1226 / DSM 17306 / VKM B-2378 / K5)

Class: Purine metabolism

Sub-pathway: AMP from IMP
Step 1 of 2: Adenylosuccinate synthetase, gene purA (Pcryo_0645), UniProt Q1QD25, EC 6.3.4.4
  IMP + L-aspartate + GTP = N(6)-(1,2-dicarboxyethyl)-AMP + GDP + phosphate + 2 H(+) [RHEA:15753]
  Cofactors: Mg(2+)
  Location: Cytoplasm
  Function: Plays an important role in the de novo pathway of purine nucleotide biosynthesis. Catalyzes the first committed step in the biosynthesis of AMP from IMP.
  Evidence for the pathway: by sequence model
